Glycan: (GlcNAc)2 (Man)9
KEGG glycan G04272

Properties
- Mass: 1883.7
- Composition: (GlcNAc)2 (Man)9

Cross-references
- CCSD
- GlyTouCan: G17595XL
- JCGGDB: JCGG-STR010830
